Organism: Prochlorococcus marinus (strain MIT 9211)

Sub-pathway: L-arginine from L-ornithine and carbamoyl phosphate
Step 2 of 3: Argininosuccinate synthase, gene argG (P9211_18441), UniProt A9BDR3, EC 6.3.4.5
  L-citrulline + L-aspartate + ATP = 2-(N(omega)-L-arginino)succinate + AMP + diphosphate + H(+) [RHEA:10932]
  Location: Cytoplasm
  Evidence for the pathway: by sequence model
Step 3 of 3: Argininosuccinate lyase, gene argH (P9211_00121), UniProt A9B9L0, EC 4.3.2.1
  2-(N(omega)-L-arginino)succinate = fumarate + L-arginine [RHEA:24020]
  Location: Cytoplasm
  Evidence for the pathway: by sequence model

Sub-pathway: N(2)-acetyl-L-ornithine from L-glutamate
Step 3 of 4: N-acetyl-gamma-glutamyl-phosphate reductase, gene argC (P9211_08721), UniProt A9BAE1, EC 1.2.1.38
  N-acetyl-L-glutamate 5-semialdehyde + phosphate + NADP(+) = N-acetyl-L-glutamyl 5-phosphate + NADPH + H(+) [RHEA:21588]
  Location: Cytoplasm
  Evidence for the pathway: by sequence model

Pathway: L-arginine biosynthesis (amino-acid biosynthesis) in Prochlorococcus marinus (strain MIT 9211).
